Automatic matches of the figure's words to Homo sapiens gene names (unchecked): PIK3CA, PIK3CB, PIK3CD, PIK3CG, PIK3R3, PIK3R4, PIK3R5, PIK3R6, PIK3R1, PIK3R2, AKT1, AKT2, AKT3, FOXO1, BCL2L11

Caption: Schematic showing the mechanism of action of cigarette smoke on AF cell apoptosis, and subsequent IVD degeneration through the activation of FOXO1a, as well as the counter mechanism of action by the PI3K/AKT pathway ().
Paper: Smoking and degenerative spinal disease: A systematic review. Niharika Rajesh, et al. Brain Spine. 2022;2:100916. PMC9560562, F4
Pathway figure: Smoking and degenerative spinal disease: A systematic review
